Curated chemical-gene interactions, Comparative Toxicogenomics Database
Organism: Mus musculus

The compound results in decreased expression of protein:
- Cd69, Il2ra (PMID 25433234)
- Tnf (PMID 10996031)

Interactions in context:
- the compound inhibits the reaction [Ethanol results in increased activity of CASP3 protein] (PMID 16317704)
- [Melatonin co-treated with the compound] inhibits the reaction [Carbon Tetrachloride results in decreased activity of CAT protein] (PMID 16703270)
- the compound inhibits the reaction [Carbon Tetrachloride results in decreased activity of CAT protein] (PMID 16703270)
- the compound promotes the reaction [Zymosan results in increased expression of IL10 protein] (PMID 11301049)
- the compound promotes the reaction [Lipopolysaccharides results in increased expression of IL1B mRNA] (PMID 15711975)
- the compound inhibits the reaction [Lipopolysaccharides results in increased expression of IL6 mRNA] (PMID 15711975)
- the compound inhibits the reaction [Lipopolysaccharides results in increased expression of IL6 protein] (PMID 15711975)
- the compound inhibits the reaction and results in decreased activity of Ethanol inhibits the reaction and results in decreased activity of RELA protein (PMID 16317704)
- the compound inhibits the reaction [endotoxin, Escherichia coli results in increased expression of TNF mRNA] (PMID 15060681)
- the compound inhibits the reaction [endotoxin, Escherichia coli results in increased secretion of TNF protein] (PMID 15060681)
- the compound inhibits the reaction [Ethanol results in increased expression of TNF protein] (PMID 16317704)
- the compound inhibits the reaction [lead acetate promotes the reaction [lipopolysaccharide, E coli O55-B5 results in increased expression of TNF protein]] (PMID 16581537)
- the compound inhibits the reaction [lipopolysaccharide, Escherichia coli O111 B4 results in increased expression of TNF mRNA] (PMID 15060681)
- the compound inhibits the reaction [lipopolysaccharide, Escherichia coli O111 B4 results in increased secretion of TNF protein] (PMID 15060681, 21767162)
- the compound inhibits the reaction [Lipopolysaccharides results in increased expression of TNF mRNA] (PMID 15711975)
- the compound inhibits the reaction [Lipopolysaccharides results in increased expression of TNF protein] (PMID 15601679, 15711975)
- the compound inhibits the reaction [manganese chloride promotes the reaction [Lipopolysaccharides results in increased expression of TNF protein]] (PMID 15601679)
- the compound inhibits the reaction [Zymosan results in increased expression of TNF protein] (PMID 11301049)
- [the compound results in decreased expression of TNF mRNA] results in decreased susceptibility to [lipopolysaccharide, E coli O55-B5 co-treated with trovafloxacin] (PMID 17709330)

Effects on cell and tissue processes:
- the compound promotes the reaction [Camptothecin results in increased apoptotic process], in Cell Line, Tumor (PMID 9921918)
- the compound promotes the reaction [Cisplatin results in increased apoptotic process], in Cell Line, Tumor (PMID 9921918)
- the compound inhibits the reaction [Alloxan results in increased cellular response to hydrogen peroxide], in Erythrocytes (PMID 29077241)
- the compound inhibits the reaction [Alloxan results in decreased glucose homeostasis], in Blood (PMID 29077241)
- the compound inhibits the reaction [[Alloxan results in decreased glucose homeostasis] which results in increased abundance of Blood Glucose], in Blood (PMID 29077241)
- the compound results in increased leukocyte chemotaxis, in Neutrophils, Cells, Cultured (PMID 3674202)
- the compound results in increased leukocyte chemotaxis, in Neutrophils (PMID 3674202)
- the compound inhibits the reaction [Alloxan promotes the reaction [Hydrogen Peroxide results in increased lipid oxidation]], in Erythrocytes (PMID 29077241)
- the compound inhibits the reaction [Alloxan promotes the reaction [[Hydrogen Peroxide results in increased lipid oxidation] which results in increased abundance of Malondialdehyde]], in Erythrocytes (PMID 29077241)
- the compound inhibits the reaction [Alloxan results in increased lipid oxidation], in Erythrocytes (PMID 29077241)
- the compound inhibits the reaction [[Alloxan results in increased lipid oxidation] which results in increased abundance of Malondialdehyde], in Erythrocytes (PMID 29077241)
- the compound results in increased negative regulation of CD4-positive, alpha-beta T cell proliferation, in CD4-Positive T-Lymphocytes (PMID 25433234)
- the compound inhibits the reaction [Alloxan results in increased negative regulation of glutathione peroxidase activity], in Erythrocytes (PMID 29077241)
- the compound affects regulation of mitochondrial membrane potential, in Brain, Cell Line, Tumor (PMID 20620236)
- the compound results in decreased response to oxidative stress, in Embryo, Mammalian (PMID 16331539)

Compound: Pentoxifylline (MeSH D010431)
